EC 1.14.15.11: pentalenic acid synthase (BRENDA)
Synonyms: CYP105D7, CYP28, sav7469, SAV_7469
MetaCyc pathways: neopentalenoketolactone and pentalenate biosynthesis

Protein:
- cyp28 (Q825I8); Streptomyces avermitilis, Streptomyces avermitilis MA-4680, Streptomyces avermitilis DSM 46492 [Pandey 2010, Takamatsu 2011, Xu 2015, Yao 2017]

Substrates and products:
- enzyme additionally catalyzes the hydroxylation of daidzein to 7,3',4'-trihydroxyisoflavone with apparent Km and kcat values for daidzein of 21.83 mM and 15.01 per min in the presence of putidaredoxin and putidaredoxin reductase, respectively; Streptomyces avermitilis, Streptomyces avermitilis MA-4680 [Pandey 2010]
- no substrates: pentalenene, 1-deoxy-11beta-hydroxypentalenic acid, 1-deoxy-11-oxopentalenic acid, or the corresponding methyl esters of 1-deoxy-11beta-hydroxypentalenic acid, 1-deoxy-11-oxopentalenic acid and 1-deoxypentalenic acid, respectively; Streptomyces avermitilis [Takamatsu 2011]
- 1-deoxypentalenic acid + reduced ferredoxin + O2 -> pentalenic acid + oxidized ferredoxin + H2O; Streptomyces avermitilis, Streptomyces avermitilis DSM 46492 [Takamatsu 2011, Xu 2015]
- compactin + reduced ferredoxin + O2 -> pravastatin + oxidized ferredoxin + H2O; Streptomyces avermitilis, Streptomyces avermitilis DSM 46492 [Yao 2017]
- compactin + reduced putidaredoxin + O2 -> pravastatin + oxidized putidaredoxin + H2O; Streptomyces avermitilis, Streptomyces avermitilis DSM 46492 [Yao 2017]
- diclofenac + reduced ferredoxin + O2 -> 4'-hydroxydiclofenac + oxidized ferredoxin + H2O; Streptomyces avermitilis, Streptomyces avermitilis DSM 46492 [Xu 2015]
- diclofenac + reduced putidaredoxin + O2 -> 4'-hydroxydiclofenac + oxidized putidaredoxin + H2O; Streptomyces avermitilis, Streptomyces avermitilis DSM 46492 [Yao 2017]

Cofactors:
- heme; Streptomyces avermitilis [Xu 2015]

KM:
- 0.027 mM for 1-deoxypentalenic acid (pH 8.0, 25°C); Streptomyces avermitilis [Takamatsu 2011]
- 0.039 mM for Compactin (pH 7.4, 30°C); Streptomyces avermitilis [Yao 2017]
- 0.19 mM for diclofenac (pH 7.4, 30°C); Streptomyces avermitilis [Yao 2017]
- for diclofenac (CYP105D7 binds diclofenac in a slightly cooperative manner with an affinity of 65 microM and a Hill coefficient of 1.16, pH not specified in the publication, temperature not specified in the publication); Streptomyces avermitilis [Xu 2015]

kcat:
- 0.018 s-1 for Compactin (pH 7.4, 30°C); Streptomyces avermitilis [Yao 2017]
- 0.36 s-1 for diclofenac (pH 7.4, 30°C); Streptomyces avermitilis [Yao 2017]

kcat/KM:
- 0.48 mM-1 s-1 for Compactin (pH 7.4, 30°C); Streptomyces avermitilis [Yao 2017]
- 1.9 mM-1 s-1 for diclofenac (pH 7.4, 30°C); Streptomyces avermitilis [Yao 2017]

Function:
- physiological function (disruption of the sav7469 gene encoding pentalenic acid synthase abolishes production of pentalenic acid. The deletion mutant accumulates 1-deoxypentalenic acid. Recombinant enzyme prepared from Escherichia coli catalyzes the oxidative conversion of 1-deoxypentalenic acid to pentalenic acid in the presence of the electron-transport partners, ferredoxin and ferredoxin reductase, both in vivo and in vitro); Streptomyces avermitilis [Takamatsu 2011]

Subunits:
- x * 45000, SDS-PAGE, recombinant protein; Streptomyces avermitilis [Yao 2017]
- x * 45000, SDS-PAGE, recombinant protein with His-tag; Streptomyces avermitilis [Xu 2015]

pH optimum:
- 8; Streptomyces avermitilis [Takamatsu 2011]

Crystal structure:
- in complex with diclofenac, at 2.2 A resolution. The distal pocket of CYP105D7 contains two diclofenac molecules. The C3' and C4' atoms of the dichlorophenyl ring of one diclofenac molecule are positioned near the heme iron; Streptomyces avermitilis [Xu 2015]
- molecular docking of compactin, compactin is directly hydrogen bonded with residues Thr79, Arg81, Leu178, Thr391, and Ile392 and its C6 position is proximate to the heme group. Molecular docking of diclofenac; Streptomyces avermitilis [Yao 2017]

Cloning:
- expression in Escheirchia coli; Streptomyces avermitilis [Yao 2017]
- expression in Escherichia coli; Streptomyces avermitilis [Takamatsu 2011, Xu 2015]

Names used:
- CYP105D7; Streptomyces avermitilis [Pandey 2010, Takamatsu 2011, Xu 2015, Yao 2017]
- CYP28; Streptomyces avermitilis [Takamatsu 2011]
- pentalenic acid synthase; Streptomyces avermitilis [Xu 2015]
- SAV_7469; Streptomyces avermitilis [Yao 2017]
- SAV_7469 (locus name); Streptomyces avermitilis [Takamatsu 2011]

References:
[Pandey 2010] Pandey, B.P.; Roh, C.; Choi, K.Y.; Lee, N.; Kim, E.J.; Ko, S.; Kim, T.; Yun, H.; Kim, B.G. Regioselective hydroxylation of daidzein using P450 (CYP105D7) from Streptomyces avermitilis MA4680 (2010), Biotechnol. Bioeng., 105, 697-704.
[Takamatsu 2011] Takamatsu, S.; Xu, L.H.; Fushinobu, S.; Shoun, H.; Komatsu, M.; Cane, D.E.; Ikeda, H. Pentalenic acid is a shunt metabolite in the biosynthesis of the pentalenolactone family of metabolites: hydroxylation of 1-deoxypentalenic acid mediated by CYP105D7 (SAV_7469) of Streptomyces avermitilis (2011), J. Antibiot., 64, 65-71.
[Xu 2015] Xu, L.; Ikeda, H.; Liu, L.; Arakawa, T.; Wakagi, T.; Shoun, H.; Fushinobu, S. Structural basis for the 4'-hydroxylation of diclofenac by a microbial cytochrome P450 monooxygenase (2015), Appl. Microbiol. Biotechnol., 99, 3081-3091 .
[Yao 2017] Yao, Q.; Ma, L.; Liu, L.; Ikeda, H.; Fushinobu, S.; Li, S.; Xu, L.H. Hydroxylation of Compactin (ML-236B) by CYP105D7 (SAV_7469) from Streptomyces avermitilis (2017), J. Microbiol. Biotechnol., 27, 956-964 .